# X-linked syndromic intellectual developmental disorder
KEGG disease H00658
Also called: Syndromic X-linked mental retardation
Category: Mental and behavioural disorder

X-linked intellectual developmental disorder (XLID), formerly known as X-linked mental retardation, is an inherited condition that causes failure to develop cognitive abilities because of mutations in several genes on the X chromosome. XLID is subdivided into syndromic and non-syndromic forms, depending on whether further abnormalities are found or not. X-linked syndromic intellectual developmental disorder is characterized by recognizable dysmorphic features, neurological complications, and/or metabolic abnormalities.

Genes
- (MRXST) HUWE1 (HECT, UBA and WWE domain containing E3 ubiquitin protein ligase 1)
- (MRXSSD) PHF8 (PHD finger protein 8)
- (MRXSC) CUL4B (cullin 4B)
- (MRXSR) ZDHHC9 (zDHHC palmitoyltransferase 9)
- (MRXSH) ATP6AP2 (ATPase H+ transporting accessory protein 2)
- (MRXSCJ) KDM5C (lysine demethylase 5C)
- (MRXSW) GRIA3 (glutamate ionotropic receptor AMPA type subunit 3)
- (MRXSB) HNRNPH2 (heterogeneous nuclear ribonucleoprotein H2)
- (MRXSHG) CNKSR2 (connector enhancer of kinase suppressor of Ras 2)
- (MRXSN) UBE2A (ubiquitin conjugating enzyme E2 A)
- (MRXSBA) MSL3 (MSL complex subunit 3)
- (MRXSA) FAM50A (family with sequence similarity 50 member A)
- (MRXSHD) NKAP (NFKB activating protein)
- (MRXSPM) HS6ST2 (heparan sulfate 6-O-sulfotransferase 2)
- (VEODS) POLA1 (DNA polymerase alpha 1, catalytic subunit)
- (MRGH) SOX3 (SRY-box transcription factor 3)
- (MRX60) OPHN1 (oligophrenin 1)
- (MRXSRC) CLCN4 (chloride voltage-gated channel 4)
- (MRXSSB) DDX3X (DEAD-box helicase 3 X-linked)
- (MRXSP) GLRA2 (glycine receptor alpha 2)
- (TOKAS) RLIM (ring finger protein, LIM domain interacting)
- (PGS) AP1S2 (adaptor related protein complex 1 subunit sigma 2)
- (MRXSPF) TFE3 (transcription factor binding to IGHM enhancer 3)
- (MRXSSH/MRXSG) RBMX (RNA binding motif protein X-linked)
- (MRXS13) MECP2 (methyl-CpG binding protein 2)
- (MRXS14) UPF3B (UPF3B regulator of nonsense mediated mRNA decay)
- (MRXS32) CLIC2 (chloride intracellular channel 2)
- (MRXS33) TAF1 (TATA-box binding protein associated factor 1)
- (MRXS34) NONO (non-POU domain containing octamer binding)
- (MRXS35) RPL10 (ribosomal protein L10)
- (MRXS37) ZFX (zinc finger protein X-linked)
- (MRXS99F) USP9X (ubiquitin specific peptidase 9 X-linked)

Pathways
- Ubiquitin mediated proteolysis (hsa04120)
- Mitophagy - animal (hsa04137)
- Glutamatergic synapse (hsa04724)
- Neuroactive ligand signaling (hsa04082)

Networks
- DNA replication (nt06509)
- Mitophagy (nt06536)
- Neuroactive ligand signaling (nt06544)

Subgroups
- Renpenning syndrome
- Christianson syndrome
- Borjeson-Forssman-Lehmann syndrome
- MRX Stocco dos Santos type
- CK syndrome
- Proud syndrome
- Partington syndrome
- MICPCH syndrome
- MEHMO syndrome
- X-linked creatine deficiency syndrome
- Methylmalonic acidemia and homocysteinemia, cblX type
- MRX Turner type (MRXST)
- Siderius type (MRXSSD)
- Cabezas type (MRXSC)
- Raymond type (MRXSR)
- Hedera type (MRXSH)
- Claes-Jencen type (MRXSCJ)
- Wu type (MRXSW)
- Bain type (MRXSB)
- Houge type (MRXSHG)
- Nascimento type (MRXSN)
- Basilicata-Akhtar type (MRXSBA)
- Armfield type (MRXSA)
- Hackman-Di Donato type (MRXSHD)
- Paganini-Miozzo type (MRXSPM)
- Van Esch-O'Driscoll type (VEODS)
- FRAXE type
- MRX with panhypopituitarism (MRGH)
- MRX with cerebellar hypoplasia (MRX60)
- Raynaud-Claes syndrome (MRXSRC)
- Snijders Blok type (MRXSSB)
- Pilorge type (MRXSP)
- Tonne-Kalscheuer syndrome (TOKAS)
- Pettigrew syndrome (PGS)
- X-linked syndromic intellectual developmental disorder with pigmentary mosaicism and coarse facies (MRXSPF)
- Shashi type (MRXSSH)
- Gustavson type (MRXSG)

Classification
- Human diseases in ICD-11 classification > 06 Mental, behavioural or neurodevelopmental disorders > Neurodevelopmental disorders > 6A00  Disorders of intellectual development
- Pathway-based classification of diseases > Replication and repair > nt06509  DNA replication
- Pathway-based classification of diseases > Cellular process > nt06536  Mitophagy
- Pathway-based classification of diseases > Cellular process > nt06544  Neuroactive ligand signaling

Cross-references
- ICD-11: 6A00
- MeSH: D038901
- OMIM: 309590 300263 300354 300799 300423 300534 300699 300986 301008 300860 301032 300261 301039 301025 301030 300123 300486 300114 300958 301076 300978 304340 301066 300238 309555 300055 300260 300676 300886 300966 300967 300998 301118 300968

References
- Froyen G et al. Submicroscopic duplications of the hydroxysteroid dehydrogenase HSD17B10 and the E3 ubiquitin ligase HUWE1 are associated with mental retardation. Am J Hum Genet 82:432-43 (2008) PMID:18252223 [MRXST]
- Qiu J et al. The X-linked mental retardation gene PHF8 is a histone demethylase involved in neuronal differentiation. Cell Res 20:908-18 (2010) PMID:20548336 [MRXSSD]
- Nakagawa T and Xiong Y. X-linked mental retardation gene CUL4B targets ubiquitylation of H3K4 methyltransferase component WDR5 and regulates neuronal gene expression. Mol Cell 43:381-91 (2011) PMID:21816345 [MRXSC]
- Raymond FL et al. Mutations in ZDHHC9, which encodes a palmitoyltransferase of NRAS and HRAS, cause X-linked mental retardation associated with a Marfanoid habitus. Am J Hum Genet 80:982-7 (2007) PMID:17436253 [MRXSR]
- Ramser J et al. A unique exonic splice enhancer mutation in a family with X-linked mental retardation and epilepsy points to a novel role of the renin receptor. Hum Mol Genet 14:1019-27 (2005) PMID:15746149 [MRXSH]
- Santos-Reboucas CB et al. A novel nonsense mutation in KDM5C/JARID1C gene causing intellectual disability, short stature and speech delay. Neurosci Lett 498:67-71 (2011) PMID:21575681 [MRXSCJ]
- Bonnet C et al. Aberrant GRIA3 transcripts with multi-exon duplications in a family with X-linked mental retardation. Am J Med Genet A 149A:1280-9 (2009) PMID:19449417 [MRXSW]
- Bain JM et al. Variants in HNRNPH2 on the X Chromosome Are Associated with a Neurodevelopmental Disorder in Females. Am J Hum Genet 99:728-734 (2016) PMID:27545675 [MRXSB]
- Damiano JA et al. Frequency of CNKSR2 mutation in the X-linked epilepsy-aphasia spectrum. Epilepsia 58:e40-e43 (2017) PMID:28098945 [MRXSHG]
- Nascimento RM et al. UBE2A, which encodes a ubiquitin-conjugating enzyme, is mutated in a novel X-linked mental retardation syndrome. Am J Hum Genet 79:549-55 (2006) PMID:16909393 [MRXSN]
- Basilicata MF et al. De novo mutations in MSL3 cause an X-linked syndrome marked by impaired histone H4 lysine 16 acetylation. Nat Genet 50:1442-1451 (2018) PMID:30224647 [MRXSBA]
- Lee YR et al. Mutations in FAM50A suggest that Armfield XLID syndrome is a spliceosomopathy. Nat Commun 11:3698 (2020) PMID:32703943 [MRXSA]
- Fiordaliso SK et al. Missense Mutations in NKAP Cause a Disorder of Transcriptional Regulation Characterized by Marfanoid Habitus and Cognitive Impairment. Am J Hum Genet 105:987-995 (2019) PMID:31587868 [MRXSHD]
- Paganini L et al. A HS6ST2 gene variant associated with X-linked intellectual disability and severe myopia in two male twins. Clin Genet 95:368-374 (2019) PMID:30471091 [MRXSPM]
- Van Esch H et al. Defective DNA Polymerase alpha-Primase Leads to X-Linked Intellectual Disability Associated with Severe Growth Retardation, Microcephaly, and Hypogonadism. Am J Hum Genet 104:957-967 (2019) PMID:31006512 [VEODS]
- Laumonnier F et al. Transcription factor SOX3 is involved in X-linked mental retardation with growth hormone deficiency. Am J Hum Genet 71:1450-5 (2002) PMID:12428212 [MRGH]
- Al-Owain M et al. Novel intragenic deletion in OPHN1 in a family causing XLMR with cerebellar hypoplasia and distinctive facial appearance. Clin Genet 79:363-70 (2011) PMID:20528889 [MRX60]
- Palmer EE et al. De novo and inherited mutations in the X-linked gene CLCN4 are associated with syndromic intellectual disability and behavior and seizure disorders in males and females. Mol Psychiatry 23:222-230 (2018) PMID:27550844 [MRXSRC]
- Snijders Blok L et al. Mutations in DDX3X Are a Common Cause of Unexplained Intellectual Disability with Gender-Specific Effects on Wnt Signaling. Am J Hum Genet 97:343-52 (2015) PMID:26235985 [MRXSSB]
- Pilorge M et al. Genetic and functional analyses demonstrate a role for abnormal glycinergic signaling in autism. Mol Psychiatry 21:936-45 (2016) PMID:26370147 [MRXSP]
- Tonne E et al. Syndromic X-linked intellectual disability segregating with a missense variant in RLIM. Eur J Hum Genet 23:1652-6 (2015) PMID:25735484 [TOKAS]
- Cacciagli P et al. AP1S2 is mutated in X-linked Dandy-Walker malformation with intellectual disability, basal ganglia disease and seizures (Pettigrew syndrome). Eur J Hum Genet 22:363-8 (2014) PMID:23756445 [PGS]
- Villegas F et al. Lysosomal Signaling Licenses Embryonic Stem Cell Differentiation via Inactivation of Tfe3. Cell Stem Cell 24:257-270.e8 (2019) PMID:30595499 [MRXSPF]
- Castro NH et al. Shashi XLMR syndrome: report of a second family. Am J Med Genet A 118A:49-51 (2003) PMID:12605440 [MRXS11/MRXSSH]
- Johansson J et al. Gustavson syndrome is caused by an in-frame deletion in RBMX associated with potentially disturbed SH3 domain interactions. Eur J Hum Genet 32:333-341 (2024) PMID:37277488 [MRXSG]
- Couvert P et al. MECP2 is highly mutated in X-linked mental retardation. Hum Mol Genet 10:941-6 (2001) PMID:11309367 [MRXS13]
- Tarpey PS et al. Mutations in UPF3B, a member of the nonsense-mediated mRNA decay complex, cause syndromic and nonsyndromic mental retardation. Nat Genet 39:1127-33 (2007) PMID:17704778 [MRXS14]
- Takano K et al. An X-linked channelopathy with cardiomegaly due to a CLIC2 mutation enhancing ryanodine receptor channel activity. Hum Mol Genet 21:4497-507 (2012) PMID:22814392 [MRXS32]
- O'Rawe JA et al. TAF1 Variants Are Associated with Dysmorphic Features, Intellectual Disability, and Neurological Manifestations. Am J Hum Genet 97:922-32 (2015) PMID:26637982 [MRXS33]
- Mircsof D et al. Mutations in NONO lead to syndromic intellectual disability and inhibitory synaptic defects. Nat Neurosci 18:1731-6 (2015) PMID:26571461 [MRXS34]
- Brooks SS et al. A novel ribosomopathy caused by dysfunction of RPL10 disrupts neurodevelopment and causes X-linked microcephaly in humans. Genetics 198:723-33 (2014) PMID:25316788 [MRXS35]
- Shepherdson JL et al. Variants in ZFX are associated with an X-linked neurodevelopmental disorder with recurrent facial gestalt. Am J Hum Genet 111:487-508 (2024) PMID:38325380 [MRXS37]
- Reijnders MR et al. De Novo Loss-of-Function Mutations in USP9X Cause a Female-Specific Recognizable Syndrome with Developmental Delay and Congenital Malformations. Am J Hum Genet 98:373-81 (2016) PMID:26833328 [MRXS99F]
